Pathway: isopentenyl diphosphate biosynthesis via DXP pathway
Organism: Burkholderia mallei (strain SAVP1)

Class: Isoprenoid biosynthesis

Sub-pathway: isopentenyl diphosphate from 1-deoxy-D-xylulose 5-phosphate
Step 1 of 6: 1-deoxy-D-xylulose 5-phosphate reductoisomerase, gene dxr (BMASAVP1_A2050), UniProt A1V563, EC 1.1.1.267
  1-deoxy-D-xylulose 5-phosphate + NADPH + H(+) => 2-C-methyl-D-erythritol 4-phosphate + NADP(+) [RHEA:13717]
  Cofactors: Mg(2+), Mn(2+)
  Evidence for the pathway: by sequence model
Step 2 of 6: 2-C-methyl-D-erythritol 4-phosphate cytidylyltransferase, gene ispD (BMASAVP1_A1987), UniProt A1V500, EC 2.7.7.60
  2-C-methyl-D-erythritol 4-phosphate + CTP + H(+) = 4-CDP-2-C-methyl-D-erythritol + diphosphate [RHEA:13429]
  Evidence for the pathway: by sequence model
Step 3 of 6: 4-diphosphocytidyl-2-C-methyl-D-erythritol kinase, gene ispE (BMASAVP1_A0086), UniProt A1UZN5, EC 2.7.1.148
  4-CDP-2-C-methyl-D-erythritol + ATP = 4-CDP-2-C-methyl-D-erythritol 2-phosphate + ADP + H(+) [RHEA:18437]
  Function: Catalyzes the phosphorylation of the position 2 hydroxy group of 4-diphosphocytidyl-2C-methyl-D-erythritol.
  Evidence for the pathway: by sequence model
Step 4 of 6: 2-C-methyl-D-erythritol 2,4-cyclodiphosphate synthase, gene ispF (BMASAVP1_A1986), UniProt A1V4Z9, EC 4.6.1.12
  4-CDP-2-C-methyl-D-erythritol 2-phosphate = 2-C-methyl-D-erythritol 2,4-cyclic diphosphate + CMP [RHEA:23864]
  Cofactors: a divalent metal cation
  Function: Involved in the biosynthesis of isopentenyl diphosphate (IPP) and dimethylallyl diphosphate (DMAPP), two major building blocks of isoprenoid compounds. Catalyzes the conversion of 4-diphosphocytidyl-2-C-methyl-D-erythritol 2-phosphate (CDP-ME2P) to 2-C-methyl-D-erythritol 2,4-cyclodiphosphate (ME-CPP) with a corresponding release of cytidine 5-monophosphate (CMP).
  Evidence for the pathway: by sequence model
Step 5 of 6: 4-hydroxy-3-methylbut-2-en-1-yl diphosphate synthase (flavodoxin), gene ispG (BMASAVP1_A1835), UniProt A1V4K1, EC 1.17.7.3
  (2E)-4-hydroxy-3-methylbut-2-enyl diphosphate + oxidized [flavodoxin] + H2O + 2 H(+) = 2-C-methyl-D-erythritol 2,4-cyclic diphosphate + reduced [flavodoxin] [RHEA:43604]
  Cofactors: [4Fe-4S] cluster
  Evidence for the pathway: by sequence model
